MNXR179987: gamma-glutamyltranspeptidase family protein

Reaction: leukotriene C4 (MNXM1371560) + H2O (WATER) = leukotriene D4 (MNXM162546) + glutamate (MNXM741172)
Mass and charge balanced.
EC numbers: 2.3.2.2 (gamma-glutamyltransferase)

The same reaction in each source database:
- ModelSEED rxn31675 (gamma-glutamyltranspeptidase family protein; R03867_c): H2O + Leukotriene C4 = LTD4 + DL-Glutamate
